Reaction class: C1b-C2b:*-*:C1d+C6a-C2c+C6a; C1d-C2c:O1a-*:C1b+C1b+C6a-C1b+C2b+C6a
KEGG reaction class RC00498 (atom-type changes at the reaction centre, the different atoms and the matched atoms)

[Substrate-product pairs]
(R)-(Homo)2-citrate / cis-(Homo)2-aconitate
(R)-2-Hydroxybutane-1,2,4-tricarboxylate / (Z)-But-1-ene-1,2,4-tricarboxylate
Citrate / cis-Aconitate
4-Carboxy-4-hydroxy-2-oxoadipate / (1E)-4-Oxobut-1-ene-1,2,4-tricarboxylate
(R)-(Homo)3-citrate / cis-(Homo)3-aconitate

[Reactions]
(R)-(Homo)2-citrate <=> cis-(Homo)2-aconitate + H2O (R10392)
(R)-2-Hydroxybutane-1,2,4-tricarboxylate <=> (Z)-But-1-ene-1,2,4-tricarboxylate + H2O (R03444)
Citrate <=> cis-Aconitate + H2O (R01325)
4-Carboxy-4-hydroxy-2-oxoadipate <=> (1E)-4-Oxobut-1-ene-1,2,4-tricarboxylate + H2O (R04478)
(R)-(Homo)3-citrate <=> cis-(Homo)3-aconitate + H2O (R10395)

[Pathways]
Citrate cycle (TCA cycle) (rn00020)
Lysine biosynthesis (rn00300)
Benzoate degradation (rn00362)
Glyoxylate and dicarboxylate metabolism (rn00630)
Methane metabolism (rn00680)
Other carbon fixation pathways (rn00720)
Metabolic pathways (rn01100)
Biosynthesis of secondary metabolites (rn01110)
Microbial metabolism in diverse environments (rn01120)
2-Oxocarboxylic acid metabolism (rn01210)
Biosynthesis of amino acids (rn01230)

[Orthologs]
aconitate hydratase [EC:4.2.1.3] (K01681)
aconitate hydratase 2 / 2-methylisocitrate dehydratase [EC:4.2.1.3 4.2.1.99] (K01682)
4-oxalmesaconate hydratase [EC:4.2.1.83] (K10220)
4-oxalomesaconate hydratase [EC:4.2.1.83] (K16515)
methanogen homoaconitase large subunit [EC:4.2.1.114] (K16792)
methanogen homoaconitase small subunit [EC:4.2.1.114] (K16793)
homoaconitase [EC:4.2.1.-] (K17450)
aconitate hydratase A / 2-methylisocitrate dehydratase [EC:4.2.1.3 4.2.1.99] (K27802)
